Pathway figure: LMP1 in promoting survival in PTLD
Paper: Post-Transplant Lymphoproliferative Disorders: Role of Viral Infection, Genetic Lesions and Antigen Stimulation in the Pathogenesis of the Disease. Daniela Capello, et al. Mediterr J Hematol Infect Dis. 2009;1(2):e2009018. PMC3033173, F2
Candidate Homo sapiens genes, from OCR of the figure and alias matching: JAK3, IRAK1, RELB, ATF2, TRADD

Caption: The role of LMP1 in promoting survival in PTLD. LMP1 is a transmembrane protein consisting of a short N-terminal cytoplasmic domain, six transmembrane-spanning domains and a C-terminal cytoplasmic domain. LMP1 shares no significant overall homologies with any known cellular protein. The transmembrane domains of LMP1 have the intrinsic feature to oligomerize spontaneously within the plasma membrane. This autoaggregation of LMP1 molecules mimics the crosslinking of receptors of the TNF-R family induced by a ligand (e.g. TNF-R1 by TNF□□□CD40 by CD40L). As a result, LMP1 is constitutively active independent of the binding of a ligand. Three subdomains in the cytoplasmic C-terminus of LMP1 (CTAR 1, 2, 3) serve as platforms for the binding of signalling molecules and for induction of signal transduction cascades. Both CTAR1 and CTAR2 participate in the induction of the anti-apoptotic transcription factor NF-kB. CTAR1 provides a docking site for TNF-R-associated factors (TRAFs). CTAR1 signalling induces the non-canonical NF-kB pathway via the NF-κB-inducing kinase (NIK) and the Inhibitory-kB Kinase (IKK) □. CTAR2 does not bind TRAFs directly but triggers the classical NF-kB pathway through direct interaction with the TNF-R-associated death domain protein (TRADD). TRADD, in the contest of TNF-R1 complex, normally signals cell death, whereas, in the context of LMP1, signals cell growth. Also the mitogenic c-Jun N-terminal kinase 1 (JNK1) / activator protein 1 (AP1) pathway is activated by LMP1. AP1 is a dimer of JUN/JUN or JUN/FOS proto-oncoproteins. AP1 is solely triggered at CTAR2. The JAK3/STAT signalling cascade, known to be involved in the control of cell proliferation, is triggered by the CTAR3 domain which is located between CTAR1 and CTAR2. It has been demonstrated that the p38 MAPK pathway is also induced by LMP1. p38 MAPK mediates cytokine induction by LMP1.
